Germline PTEN Mutation Cowden Syndrome: An Under-Appreciated Form of Hereditary Kidney Cancer
Germline PTEN Mutation Cowden Syndrome: An Under-Appreciated Form of Hereditary Kidney Cancer. Brian Shuch, et al. J Urol. ;190(6):1990-1998. PMC4193347, Figure 6

Kidney cancer is not a single disease; it is made up of a number of different types of cancer with different histologies, having different clinical courses, responding differently to therapy and caused by different genes (e.g., VHL, MET, FLCN, FH, SDHB/C/D, TFE3, TFEB, MITF, TSC1, TSC2 and PTEN)., The PTEN gene, which is frequently found to be mutated in the germline of patients affected with Cowden Syndrome, encodes for a plasma membrane lipid phosphatase that inhibits the PI3K signaling pathway. Loss of PTEN leads to accumulation of phosphatidlyinositol 3,4,5 triphosphate (PIP3), which activates AKT. Activation of AKT affects the TSC1/2 pathway, resulting in activation of the mTOR pathway. (Adapted from Linehan.)

Text mining of the figure suggests these Homo sapiens genes: HGF, PTEN, FNIP1, FNIP2, TSC2, FLCN, TSC1, TFEB, MITF, TFE3, RHEB, FH, SDHC, SDHB, SDHD, VHL
